Simplified schematic drawing of the TGF-Beta-Smad pathway
Smad gene expression in pulmonary fibroblasts: indications for defective ECM repair in COPD. Andre Zandvoort, et al. Respir Res. 2008;9(1):83-83. PMC2613883, F1

Simplified schematic drawing of the TGF-β-Smad pathway. Binding of TGF-β to its type II receptor in concert with the type I receptor (A) leads to formation of a receptor complex and phosphorylation of the type I receptor. The type I receptor subsequently phosphorylates Smad2 or 3 (B), allowing this complex to associate with Smad4 and move into the nucleus (C). In the nucleus, the Smad complex associates with a transcription factor and this complex binds to specific enhancers in target genes (down-) regulating transcription (D). TNF is able to interfere with TGF-β signaling through the upregulation of the inhibitory Smad7 protein (E). Smad7 is capable of inhibiting the Smad2 and 3 phosphorylating process by competing with the receptor interaction but Smad7 also can dephosphorylate the complex. In addition, Smad7 itself is capable to upregulate TGFβ gene expression. As described in the discussion, CSE is most likely capable to interfere with the Smad pathway although this is not yet fully elucidated. (F). Phosphorylated Smad3 is able to stimulate the transcription of the decorin gene (G). Adapted from [,,,].

Text mining of the figure suggests these Mus musculus genes: Smad7, Smad4, Smad3
